# Vamifeport trihydrochloride (USAN)
KEGG drug D12290

[Properties]
  Formula: C21H21FN6O2. 3HCl
  Exact mass: 516.1010
  Mol weight: 517.81

[Efficacy]
  Ferroportin inhibitor

[Targets]
  SLC40A1 (FPN1, IREG1)

[Pathways of the targets]
  Ferroptosis (hsa04216)
  Mineral absorption (hsa04978)

[Classification]
  Target-based classification of drugs > Transporters > Solute carrier family > SLC40 > SLC40A1 (FPN1, IREG1)

[Comment]
  Treatment of diseases related to dysregulation in iron metabolism
  Chemical structure group: DG03215

[Cross-references]
  CAS: 2095668-11-2
  PubChem: 497620703
